MNXR166531: geranylhydroquinone 3''-hydroxylase

Reaction: reduced [NADPH--hemoprotein reductase] (MNXM1090405) + (2E)-geranylhydroquinone (MNXM3603) + O2 (MNXM735438) = oxidized [NADPH--hemoprotein reductase] (MNXM1090406) + (2Z)-3''-hydroxygeranylhydroquinone (MNXM3829) + H2O (WATER)
Not balanced or not checked.
Compounds:
- reduced [NADPH--hemoprotein reductase] (MNXM1090405; rheaG:11964)
- (2E)-geranylhydroquinone (MNXM3603; chebi:24233), C16H22O2, charge 0, SMILES CC(C)=CCC/C(C)=C/CC1=C(O)C=CC(O)=C1
- O2 (MNXM735438; chebi:15379), O2, charge 0, SMILES O=O
- oxidized [NADPH--hemoprotein reductase] (MNXM1090406; rheaG:11965)
- (2Z)-3''-hydroxygeranylhydroquinone (MNXM3829; chebi:61158), C16H22O3, charge 0, SMILES CC(C)=CCC/C(=C/CC1=C(O)C=CC(O)=C1)CO
- H2O (WATER; mnx:WATER), H2O, charge 0, SMILES [H]O[H]
EC numbers: 1.14.14.174 (geranylhydroquinone 3''-hydroxylase)

The same reaction in each source database:
- Rhea 28146: (2E)-geranylhydroquinone + reduced [NADPH--hemoprotein reductase] + O2 = (2Z)-3''-hydroxygeranylhydroquinone + oxidized [NADPH--hemoprotein reductase] + H2O + H(+)
